A KEGG ortholog group

[Modules]
- Vibrio cholerae pathogenicity signature, cholera toxins (M00850)

[Functional classification]
- KEGG Orthology (KO) > Brite Hierarchies > Protein families: signaling and cellular processes > Bacterial toxins
- Bacterial toxins > Type II toxins: Membrane damaging toxins > Toxins that enzymatically damage the membrane

The ortholog described above: thermolabile hemolysin
KEGG ortholog K11018
Symbol: tlh

[Cross-references]
- COG: COG3240

[References]
- Taniguchi H et al. Comparison of the nucleotide sequences of the genes for the thermostable direct hemolysin and the thermolabile hemolysin from Vibrio parahaemolyticus. Microb Pathog 1:425-32 (1986) PMID:3508495
- Taniguchi H et al. Cloning and expression in Escherichia coli of Vibrio parahaemolyticus thermostable direct hemolysin and thermolabile hemolysin genes. J Bacteriol 162:510-5 (1985) PMID:3886626
